N6-Alkylaminopurine (cpd27634) in ModelSEED biochemistry

formula C5H4N5R, charge 0; SMILES *Nc1ncnc2[nH]cnc12

Synonyms: an N6-alkylaminopurine

MetaCyc N6-Alkylaminopurine

Consumed in:
- N6-Alkylaminopurine + UDP-GLUCOSE <=> UDP + H+ + N6-Alkylaminopurine-glucoside (rxn19362, EC 2.4.1.118)
- UDP-glucose + N6-Alkylaminopurine <=> UDP + H+ + N6-Alkylaminopurine-glucoside (rxn46096, EC 2.4.1.118)